Olfr1368 (MGI:MGI:3031202)
GO-CAM causal activity model. Organism: Mus musculus.

Annotated activities:
- Or2ad1 acts causally upstream of or within G protein-coupled receptor signaling pathway [sequence alignment: PMID 14611657]
- Or2ad1 acts causally upstream of or within sensory perception of smell [sequence alignment: PMID 14611657]
- Or2ad1 has olfactory receptor activity [sequence alignment: PMID 14611657]
Other statements:
- Or2ad1 (located in membrane) [sequence alignment: PMID 14611657]